Nucleotide GPCRs
Organism: Mus musculus. WikiPathways WP207.
This pathway was inferred from Homo sapiens pathway WP80(r20847)] with a 84% conversion rate.
Classified as: G protein mediated signaling pathway

Interactions (the order is not curated; it follows the arrows of the diagram):
1. Adenine -> (P2ry5 (Lpar6), Ltb4r1, P2ry6, P2ry4, P2ry2, P2ry1, Lpar4)
2. Adenosine -> (Adora2a, Adora3, Adora1, Adora2b)
3. P2ry1 -> Gq/G11 Pathway
4. Adora1 -> Gi/Go Pathway
5. P2ry2 -> Gi/Go Pathway
6. P2ry2 -> Gq/G11 Pathway
7. Adora2a -> Gs Pathway
8. P2ry4 -> Gq/G11 Pathway
9. Adora3 -> Gi/Go Pathway
10. Adora3 -> Gs Pathway
11. P2ry6 -> Gq/G11 Pathway

Genes and proteins (11): Lpar6, Adora2a, Adora3, Ltb4r1, Adora1, P2ry6, P2ry4, P2ry2, P2ry1, Lpar4, Adora2b

Metabolites: Adenosine, Adenine